EC 1.4.1.3: glutamate dehydrogenase [NAD(P)+] (BRENDA) (part 5 of 11)

KM:
- Km-values for 2-oxoglutaratefor mutant enzyme R443S, recombinant wild-type enzyme and wild-type enzyme from human liver; Homo sapiens [Zaganas 2002b]
- kinetic analysis in wild-type and transgenic overexpressing brain cell fractions, overview; Mus musculus [Bao 2009]
- lowering the pH of the buffer from pH 8.0 to pH 7.0 increases the Km for ammonia substantially, i.e. for hGDH1 from 12.8 mM to 57.5 mM, and for hGDH2: from 14.7 mM to 62.2 mM, thus essentially precluding reductive amination; Homo sapiens [BRENDA reference 725866]
- when assayed in triethanolamine buffer, pH 8.0, at 1.0 mM ADP, hGDH1 and hGDH2 show similar catalytic properties (Vmax and Kms for 2-oxoglutarate, ammonia and glutamate), kinetics, overview; Homo sapiens [Plaitakis 2017]
- 0.000175 mM for NADH; Pisum sativum [Tsenova 1972]
- 0.00294 mM for alpha-ketoglutarate; Pisum sativum [Tsenova 1972]
- 0.003 mM for NADH (recombinant enzyme complex TtGDH-APRTh, with L-leucine, pH and temperature not specified in the publication); Thermus thermophilus [Tomita 2019]
- 0.004 mM for NADH (50 mM Tris-HCl, pH 7.2); Cereibacter sphaeroides [Engelhardt 1978]
- 0.004 mM for NADP+ (NADP+-dependent activity); Azospirillum brasilense [Maulik 1986]
- 0.0051 mM for 2-oxoglutarate (recombinant enzyme complex TtGDH-APRTh, pH and temperature not specified in the publication); Thermus thermophilus [Tomita 2019]
- 0.0053 mM for NADH (recombinant enzyme complex TtGDH-APRTh, with L-leucine and AMP, pH and temperature not specified in the publication); Thermus thermophilus [Tomita 2019]
- 0.0058 mM for NADH (recombinant enzyme complex TtGDH-APRTh, with AMP, pH and temperature not specified in the publication); Thermus thermophilus [Tomita 2019]
- 0.006 mM for NADPH (NADPH-dependent amination); Phocaeicola vulgatus [Yamamoto 1987b]
- 0.007 mM for NADH (+ 2-oxoglutarate); Saccharolobus solfataricus [Schinkinger 1991]
- 0.008 mM for NADH (recombinant enzyme complex TtGDH-APRTh, pH and temperature not specified in the publication); Thermus thermophilus [Tomita 2019]
- 0.0083 mM for NADH; Sphagnum fallax [Heeschen 1997]
- 0.009 mM for NADH (glutamate dehydrogenase 1, 5 mM 2-oxoglutarate); Glycine max [Mc Kenzie 1981a]
- 0.009 mM for NADH (glutamate dehydrogenase 2, 5 mM 2-oxoglutarate); Glycine max [Mc Kenzie 1981a]
- 0.01 mM for NADH (500 mM Tris-HCl, pH 8.2); Cereibacter sphaeroides [Engelhardt 1978]
- 0.01 mM for NADPH (+ 2-oxoglutarate); Saccharolobus solfataricus [Schinkinger 1991]
- 0.01 mM for NADPH (pH 7.6, 60°C); Saccharolobus solfataricus [Consalvi 1991]
- 0.011 mM for NADPH; Sphagnum fallax [Heeschen 1997]
- 0.011 mM for NADPH (reductive amination, low-activity form of the enzyme); Bacteroides fragilis [Saito 1988]
- 0.012 mM for NADH (500 mM Tris-HCl, pH 7.2); Cereibacter sphaeroides [Engelhardt 1978]
- 0.012 mM for NADH (glutamate dehydrogenase 2, 80 mM NH4+); Glycine max [Mc Kenzie 1981a]
- 0.013 mM for NADP+ (oxidative deamination, low-activity form of the enzyme); Bacteroides fragilis [Saito 1988]
- 0.013 mM for NADPH (NADP-linked reductive amination); Bacteroides fragilis [Yamamoto 1987a]
- 0.013 mM for NADPH (NADPH-dependent activity); Azospirillum brasilense [Maulik 1986]
- 0.013 mM for NADPH (reductive amination, high-activity form of the enzyme); Bacteroides fragilis [Saito 1988]
- 0.014 mM for NAD+; Sphagnum fallax [Heeschen 1997]
- 0.015 mM for NADH (liver enzyme); Xenopus laevis [Lee 1974]
- 0.016 mM for NAD+ (50 mM Tris-HCl, pH 7.2); Cereibacter sphaeroides [Engelhardt 1978]
- 0.018 mM for NADPH (NADPH-dependent amination); Parabacteroides distasonis [Yamamoto 1987b]
- 0.019 mM for NADP+ (NADP-linked oxidative deamination); Bacteroides fragilis [Yamamoto 1987a]
- 0.02 mM for NAD+ (in situ activity in 50 mM Tris-HCl buffer and 2 mM EDTA, pH 8, at 37°C); Thermus thermophilus [Bolivar 2008]
- 0.02 mM for NADH (glutamate dehydrogenase 1, 40 mM NH4+); Glycine max [Mc Kenzie 1981a]
- 0.02 mM for NADPH (NADPH-dependent amination); Bacteroides ovatus [Yamamoto 1987b]
- 0.022 mM for NADH (kidney enzyme); Xenopus laevis [Lee 1974]
- 0.022 mM for NADPH; Bos taurus [Rife 1980]
- 0.0229 mM for 2-oxoglutarate (recombinant enzyme complex TtGDH-APRTh, with AMP, pH and temperature not specified in the publication); Thermus thermophilus [Tomita 2019]
- 0.024 mM for NAD+ (recombinant enzyme complex TtGDH-APRTh, pH and temperature not specified in the publication); Thermus thermophilus [Tomita 2019]
- 0.025 mM for NADP+ (+ L-glutamate); Saccharolobus solfataricus [Schinkinger 1991]
- 0.025 mM for NADP+ (pH 7.6, 90°C); Pyrococcus horikoshii [Wang 2003]
- 0.027 mM for 2-oxoglutarate (recombinant enzyme complex TtGDH-APRTh, with L-leucine, pH and temperature not specified in the publication); Thermus thermophilus [Tomita 2019]
- 0.028 mM for NADP+ (cosubstrate glutamate); Bos taurus [Rife 1980]
- 0.028 mM for NADPH (glutamate dehydrogenase 1, 10 mM 2-oxoglutarate); Glycine max [Mc Kenzie 1981a]
- 0.028 mM for NADPH (glutamate dehydrogenase 2, 10 mM 2-oxoglutarate); Glycine max [Mc Kenzie 1981a]
- 0.029 mM for NADP+ (oxidative deamination, high-activity form of the enzyme); Bacteroides fragilis [Saito 1988]
- 0.032 mM for NAD+ (kidney enzyme); Xenopus laevis [Lee 1974]
- 0.035 mM for NADP+ (in situ activity in 50 mM Tris-HCl buffer and 2 mM EDTA, pH 8, at 37°C); Thermus thermophilus [Bolivar 2008]
- 0.037 mM for NADPH (pH 7.6, 90°C); Pyrococcus horikoshii [Wang 2003]
- 0.04 mM for NADH (in situ activity in 50 mM Tris-HCl buffer and 2 mM EDTA, pH 8, at 37°C); Thermus thermophilus [Bolivar 2008]
- 0.04 mM for NADPH (concentration range: 0.002-0.1 mM); Pyrococcus [Rahman 1998]
- 0.04 mM for NADPH (pH 7.6, 70°C, native enzyme); Thermococcus kodakarensis [Abd Rahman 1997]
- 0.0424 mM for NH4+; Pisum sativum [Tsenova 1972]
- 0.048 mM for NADH (glutamate dehydrogenase 1, 400 mM NH4+); Glycine max [Mc Kenzie 1981a]
- 0.05 mM for NADH (glutamate dehydrogenase 1, 12.5 mM 2-oxoglutarate); Glycine max [Mc Kenzie 1981a]
- 0.05 mM for NADPH (pH 7.6, 70°C, recombinent enzyme (heated)); Thermococcus kodakarensis [Abd Rahman 1997]
- 0.052 mM for 2-oxoglutarate (recombinant enzyme complex TtGDH-APRTh, with L-leucine and AMP, pH and temperature not specified in the publication); Thermus thermophilus [Tomita 2019]
- 0.052 mM for N6-(3-sulfonatopropyl)-NAD+; Bos taurus [Ottolina 1990]
- 0.056 mM for NAD+ (recombinant enzyme complex TtGDH-APRTh, with L-leucine, pH and temperature not specified in the publication); Thermus thermophilus [Tomita 2019]
- 0.063 mM for NAD+ (+ L-glutamate); Saccharolobus solfataricus [Schinkinger 1991]
- 0.064 mM for NADH (pH 8.0); Salinibacter ruber [Bonete 2003]
- 0.069 mM for NADPH (glutamate dehydrogenase 1, 40 mM NH4+); Glycine max [Mc Kenzie 1981a]
- 0.069 mM for NADPH (glutamate dehydrogenase 2, 80 mM NH4+); Glycine max [Mc Kenzie 1981a]
- 0.07 mM for NADH (isozyme 1, amination activity, cofactor NADH); Chlamydomonas reinhardtii [Moyano 1992]
- 0.075 mM for NADH (mutant enzyme L415M/S443R/A456G, 50 mM triethanolamine pH 8.0, 100 mM ammonium acetate, 0.1 mM NADH, and 2 mM EDTA, pH 8.0 at 25°C); Homo sapiens [Choi 2008]
- 0.076 mM for NADH (25°C, mutant enzyme K346L); Homo sapiens [Lee 2003]
- 0.079 mM for NADH (25°C, mutant enzyme K333L); Homo sapiens [Lee 2003]
- 0.08 mM for NADH (mutant enzyme M415L/R443S/G456A, 50 mM triethanolamine pH 8.0, 100 mM ammonium acetate, 0.1 mM NADH, and 2 mM EDTA, pH 8.0 at 25°C); Homo sapiens [Choi 2008]
- 0.08 mM for NADH (pH 8.0, 25°C, wild-type enzyme); Homo sapiens [Yoon 2002a]
- 0.08 mM for NADP+ (concentration range: 0.02-0.2 mM); Pyrococcus [Rahman 1998]
- 0.081 mM for NADH (25°C, wild-type enzyme); Homo sapiens [Lee 2003]
- 0.081 mM for NADH (hGDH1, wild-type); Homo sapiens [Yang 2005]
- 0.081 mM for NADH (isozyme GDH1, in the presence of 1 mM ADP, in 50 mM triethanolamine, pH 8.0, 100 mM ammonium acetate, 0.1 mM NADH, and 2 mM EDTA, pH 8.0, at 25°C); Homo sapiens [Choi 2007b]
- 0.081 mM for NADH (wild type isozyme GDH1, 50 mM triethanolamine pH 8.0, 100 mM ammonium acetate, 0.1 mM NADH, and 2 mM EDTA, pH 8.0 at 25°C); Homo sapiens [Choi 2008]
- 0.081 mM for NADH (wild-type, hGDH1); Homo sapiens [Choi 2005]
- 0.082 mM for NADH (pH 8.0, 25°C, mutant enzyme Y187E); Homo sapiens [Yoon 2002a]
- 0.082 mM for NADH (pH 8.0, 25°C, mutant enzyme Y187R); Homo sapiens [Yoon 2002a]
- 0.083 mM for NADH (pH 7.6, 90°C); Pyrococcus horikoshii [Wang 2003]
- 0.084 mM for NADH (pH 8.0, 25°C, mutant enzyme Y187M); Homo sapiens [Yoon 2002a]
- 0.085 mM for NADH (pH 8.0, 25°C, mutant enzyme Y187G); Homo sapiens [Yoon 2002a]
- 0.086 mM for NADH (hGDH2, wild-type); Homo sapiens [Yang 2005]
- 0.086 mM for NADH (isozyme GDH2, in the presence of 1 mM ADP, in 50 mM triethanolamine, pH 8.0, 100 mM ammonium acetate, 0.1 mM NADH, and 2 mM EDTA, pH 8.0, at 25°C); Homo sapiens [Choi 2007b]
- 0.086 mM for NADH (wild type isozyme GDH2, 50 mM triethanolamine pH 8.0, 100 mM ammonium acetate, 0.1 mM NADH, and 2 mM EDTA, pH 8.0 at 25°C); Homo sapiens [Choi 2008]
- 0.086 mM for NADH (wild-type, hGDH2); Homo sapiens [Choi 2005]
- 0.088 mM for NADH (25°C, mutant enzyme K337L); Homo sapiens [Lee 2003]
- 0.088 mM for NADH (pH 8.0, 25°C, mutant enzyme Y187S); Homo sapiens [Yoon 2002a]
- 0.089 mM for NADH (25°C, mutant enzyme G446D); Homo sapiens [Lee 2003]
- 0.09 mM for NADH (25°C, mutant enzyme K344L); Homo sapiens [Lee 2003]
- 0.09 mM for NADH (concentration range: 0.04-0.1 mM); Pyrococcus [Rahman 1998]
- 0.09 mM for NADH (isozyme 3, amination activity, cofactor NADH); Chlamydomonas reinhardtii [Moyano 1992]
- 0.09 mM for NADH (mutant C119A, hGDH1); Homo sapiens [Choi 2005]
- 0.091 mM for NADH (mutant C119Y, hGDH1); Homo sapiens [Choi 2005]
- 0.092 mM for NADH (mutant C119G, hGDH1); Homo sapiens [Choi 2005]
- 0.094 mM for NADH (mutant C59G, hGDH1); Homo sapiens [Choi 2005]
- 0.097 mM for NADH (mutant C59A, hGDH1); Homo sapiens [Choi 2005]
- 0.098 mM for NADH (25°C, mutant enzyme S445L); Homo sapiens [Lee 2003]
- 0.098 mM for NADH (mutant C119G, hGDH2); Homo sapiens [Choi 2005]
- 0.099 mM for NADH (mutant C59A, hGDH2); Homo sapiens [Choi 2005]
- 0.099 mM for NADH (mutant C59Y, hGDH1); Homo sapiens [Choi 2005]
- 0.1 mM for 2-oxoglutarate (euthermic animal, assay at 37°C); Urocitellus richardsonii [Thatcher 2001]
- 0.1 mM for NAD+ (pH 8.0, 25°C, recombinant enzyme); Bos taurus [Kim 2003]
- 0.1 mM for NADP+ (pH 8.0, 70°C); uncultured bacterium [Amenabar 2012]
- 0.1 mM for NADPH (pH 7.6, 70°C, recombinent enzyme (unheated)); Thermococcus kodakarensis [Abd Rahman 1997]
- 0.101 mM for NADH (mutant C119A, hGDH2); Homo sapiens [Choi 2005]
- 0.102 mM for NADH (mutant C59Y, hGDH2); Homo sapiens [Choi 2005]
- 0.106 mM for NADH (mutant C59G, hGDH2); Homo sapiens [Choi 2005]
- 0.108 mM for NADH (mutant C119Y, hGDH2); Homo sapiens [Choi 2005]
- 0.11 mM for NAD+ (500 mM Tris-HCl, pH 9.4); Cereibacter sphaeroides [Engelhardt 1978]
- 0.11 mM for NAD+ (pH 8.0, 25°C, native enzyme); Bos taurus [Kim 2003]
- 0.11 mM for NADH; Lemna minor [Ehmke 1976]
- 0.117 mM for NADH (hGDH1, mutant C323L); Homo sapiens [Yang 2005]
- 0.119 mM for NADH (hGDH1, mutant C323G); Homo sapiens [Yang 2005]
- 0.119 mM for NADH (hGDH1, mutant C323M); Homo sapiens [Yang 2005]
- 0.119 mM for NADH (hGDH2, mutant C323M); Homo sapiens [Yang 2005]
- 0.121 mM for NADH (hGDH2, mutant C323L); Homo sapiens [Yang 2005]
- 0.122 mM for NADH (25°C, mutant enzyme H454Y); Homo sapiens [Lee 2003]
- 0.122 mM for NADH (hGDH1, mutant C323R); Homo sapiens [Yang 2005]
- 0.125 mM for NADH (hGDH2, mutant C323R); Homo sapiens [Yang 2005]
- 0.128 mM for NADH (hGDH2, mutant C323G); Homo sapiens [Yang 2005]
- 0.129 mM for NADH (hGDH1, mutant C323Y); Homo sapiens [Yang 2005]
- 0.13 mM for NAD+ (recombinant enzyme complex TtGDH-APRTh, with AMP, pH and temperature not specified in the publication); Thermus thermophilus [Tomita 2019]
- 0.13 mM for NADH (reductive amination, low-activity form of the enzyme); Bacteroides fragilis [Saito 1988]
- 0.13 mM for NADPH; Lemna minor [Ehmke 1976]
- 0.138 mM for NADH (hGDH2, mutant C323Y); Homo sapiens [Yang 2005]
- 0.14 mM for 2-oxoglutarate (NADP-linked reductive amination); Bacteroides fragilis [Yamamoto 1987a]
- 0.14 mM for NADH (isozyme 2, amination activity, cofactor NADH); Chlamydomonas reinhardtii [Moyano 1992]
- 0.14 mM for NADH (pH 7.6, 50°C); Saccharolobus solfataricus [Consalvi 1991]
- 0.148 mM for N6-(2-hydroxy-3-trimethylammoniumpropyl)-NAD+; Bos taurus [Ottolina 1990]
- 0.15 mM for NAD+ (500 mM Tris-HCl, pH 7.2); Cereibacter sphaeroides [Engelhardt 1978]
- 0.16 mM for NAD+ (recombinant enzyme complex TtGDH-APRTh, with L-leucine and AMP, pH and temperature not specified in the publication); Thermus thermophilus [Tomita 2019]
- 0.16 mM for NADP+; Bos taurus [Ottolina 1990]
- 0.169 mM for NADH (mutant C274A, hGDH2); Homo sapiens [Choi 2005]
- 0.17 mM for NADPH (50 mM Tris-HCl, pH 7.2); Cereibacter sphaeroides [Engelhardt 1978]
- 0.175 mM for NAD+; Bos taurus [Ottolina 1990]
- 0.175 mM for NADH (mutant C274G, hGDH2); Homo sapiens [Choi 2005]
- 0.176 mM for NADH (mutant C274Y, hGDH2); Homo sapiens [Choi 2005]
- 0.178 mM for NADH (mutant C274Y, hGDH1); Homo sapiens [Choi 2005]
- 0.18 mM for 2-oxoglutarate (reductive amination, low-activity form of the enzyme); Bacteroides fragilis [Saito 1988]
- 0.18 mM for NADP+ (substrate L-glutamate); Pyrococcus furiosus [Robb 1992]
- 0.181 mM for NADH (mutant C274G, hGDH1); Homo sapiens [Choi 2005]
- 0.189 mM for NADH (mutant C274A, hGDH1); Homo sapiens [Choi 2005]
- 0.2 mM for 2-oxoglutarate (cosubstrate NADPH); Saccharolobus solfataricus [Schinkinger 1991]
- 0.2 mM for 2-oxoglutarate (pH 7.6, 70°C, recombinent enzyme (unheated)); Thermococcus kodakarensis [Abd Rahman 1997]
- 0.2 mM for 2-oxoglutarate (reductive amination, high-activity form of the enzyme); Bacteroides fragilis [Saito 1988]
- 0.2 mM for NAD+ (isozyme 1, deamination activity); Chlamydomonas reinhardtii [Moyano 1992]
- 0.2 mM for NADH (NAD-linked reductive amination); Bacteroides fragilis [Yamamoto 1987a]
- 0.24 mM for L-glutamate (at pH 8.5); Bos taurus [Forde 2005]
- 0.25 mM for 2-oxoglutarate (NADPH-dependent activity); Azospirillum brasilense [Maulik 1986]
- 0.25 mM for 2-oxoglutarate (concentration range: 0.3-4.0 mM); Pyrococcus [Rahman 1998]
- 0.25 mM for 2-oxoglutarate (pH 7.6, 70°C, native enzyme); Thermococcus kodakarensis [Abd Rahman 1997]
- 0.25 mM for glutamate (hibernating animal, assay at 5°C); Urocitellus richardsonii [Thatcher 2001]
- 0.26 mM for NAD+ (isozyme 2, deamination activity); Chlamydomonas reinhardtii [Moyano 1992]
- 0.27 mM for L-glutamate (recombinant enzyme complex TtGDH-APRTh, low Glu concentration, with AMP, pH and temperature not specified in the publication); Thermus thermophilus [Tomita 2019]
- 0.27 mM for NADPH (isozyme 1, amination activity, cofactor NADPH); Chlamydomonas reinhardtii [Moyano 1992]
- 0.273 mM for N6-(2-aminoethyl)-NADP+; Bos taurus [Ottolina 1990]
- 0.291 mM for N6-(2-aminoethyl)-NAD+; Bos taurus [Ottolina 1990]
- 0.3 mM for 2-oxoglutarate (pH 7.6, 70°C, recombinent enzyme (heated)); Thermococcus kodakarensis [Abd Rahman 1997]
- 0.3 mM for L-glutamate (cosubstrate NAD+); Saccharolobus solfataricus [Schinkinger 1991]
- 0.3 mM for L-glutamate (pH 8.0, 70°C); uncultured bacterium [Amenabar 2012]
- 0.31 mM for NADP+ (cosubstrate norvaline); Bos taurus [Rife 1980]
- 0.32 mM for glutamate (concentration range: 0.05-1.0 mM); Pyrococcus [Rahman 1998]
- 0.32 mM for NAD+ (isozyme 3, deamination activity); Chlamydomonas reinhardtii [Moyano 1992]
- 0.36 mM for 2-oxoglutarate (isozyme 1, amination activity, cofactor NADH); Chlamydomonas reinhardtii [Moyano 1992]
- 0.364 mM for NAD+ (mitochondrial enzyme); Rattus norvegicus [Lee 1999]
- 0.38 mM for NH3 (biphasic Lineweaver-Burk plot suggests 2 Km values); Azospirillum brasilense [Maulik 1986]
- 0.4 mM for 2-oxoglutarate (50 mM Tris-HCl, pH 7.2); Cereibacter sphaeroides [Engelhardt 1978]
- 0.4 mM for L-glutamate (kidney enzyme); Xenopus laevis [Lee 1974]
- 0.4 mM for NAD+ (pH 8.0, 70°C); uncultured bacterium [Amenabar 2012]
- 0.42 mM for NADPH (pH 8.0); Salinibacter ruber [Bonete 2003]
- 0.425 mM for poly(ethyleneglycol)-N6-(2-aminoethyl)-NADP+; Bos taurus [Ottolina 1990]
- 0.43 mM for 2-oxoglutarate (hibernating animal, assay at 5°C); Urocitellus richardsonii [Thatcher 2001]
- 0.43 mM for NAD+ (oxidative deamination, low-activity form of the enzyme); Bacteroides fragilis [Saito 1988]
- 0.443 mM for NADP+ (enzyme from rough ER); Rattus norvegicus [Lee 1999]
- 0.444 mM for poly(ethyleneglycol)-N6-(2-aminoethyl)-NAD+; Bos taurus [Ottolina 1990]
- 0.45 mM for L-glutamate (recombinant enzyme complex TtGDH-APRTh, with L-leucine, pH and temperature not specified in the publication); Thermus thermophilus [Tomita 2019]
- 0.46 mM for NAD+; Lemna minor [Ehmke 1976]
- 0.46 mM for NADPH (isozyme 3, amination activity, cofactor NADPH); Chlamydomonas reinhardtii [Moyano 1992]
- 0.47 mM for glutamate (assay at 5°C); Urocitellus richardsonii [Thatcher 2001]
- 0.5 mM for glutamate (euthermic animal, assay at 5°C); Urocitellus richardsonii [Thatcher 2001]
- 0.5 mM for NADH (NADH-dependent activity); Azospirillum brasilense [Maulik 1986]
- 0.52 mM for NADH (reductive amination, high-activity form of the enzyme); Bacteroides fragilis [Saito 1988]
- 0.53 mM for 2-oxoglutarate (pH 7.6, 90°C); Pyrococcus horikoshii [Wang 2003]
- 0.53 mM for NAD+ (substrate L-glutamate); Pyrococcus furiosus [Robb 1992]
- 0.54 mM for NADPH (500 mM Tris-HCl, pH 7.2); Cereibacter sphaeroides [Engelhardt 1978]
- 0.55 mM for NAD+ (pH 9.5, 25°C, mutant enzyme hGDH2K94Y); Homo sapiens [Yoon 2004]
- 0.56 mM for NADPH (substrate 2-oxoglutarate); Pyrococcus furiosus [Robb 1992]
- 0.56 mM for NADPH (substrate NH3); Pyrococcus furiosus [Robb 1992]
- 0.58 mM for NAD+ (pH 9.5, 25°C, mutant enzyme hGDH2G96Y); Homo sapiens [Yoon 2004]
- 0.59 mM for 2-oxoglutarate (isozyme 3, amination activity, cofactor NADH); Chlamydomonas reinhardtii [Moyano 1992]
- 0.59 mM for NAD+ (pH 9.5, 25°C, wild-type enzyme hGDH2); Homo sapiens [Yoon 2004]
- 0.6 mM for 2-oxoglutarate (cosubstrate NADH); Saccharolobus solfataricus [Schinkinger 1991]
- 0.6 mM for L-glutamate (pH 7.6, 90°C); Pyrococcus horikoshii [Wang 2003]
- 0.62 mM for 2-oxoglutarate (glutamate dehydrogenase 2, 0.1 mM NADH); Glycine max [Mc Kenzie 1981a]
- 0.63 mM for 2-oxoglutarate (NADPH-dependent amination); Phocaeicola vulgatus [Yamamoto 1987b]
- 0.63 mM for NAD+ (pH 9.5, 25°C, mutant enzyme hGDH2D172Y); Homo sapiens [Yoon 2004]
- 0.637 mM for NADP+ (mitochondrial enzyme); Rattus norvegicus [Lee 1999]
- 0.64 mM for 2-oxoglutarate (NADPH-dependent amination); Bacteroides ovatus [Yamamoto 1987b]
- 0.64 mM for L-glutamate (isozyme 1, deamination activity); Chlamydomonas reinhardtii [Moyano 1992]
- 0.65 mM for NAD+ (pH 9.5, 25°C, mutant enzyme hGDH1G96Y); Homo sapiens [Yoon 2004]
- 0.7 mM for 2-oxoglutarate (NADPH-dependent amination); Parabacteroides distasonis [Yamamoto 1987b]
- 0.7 mM for 2-oxoglutarate (cofactor NADH); Sphagnum fallax [Heeschen 1997]
- 0.71 mM for NAD+ (pH 9.5, 25°C, wild-type enzyme); Homo sapiens [Yoon 2002b]
- 0.71 mM for NAD+ (pH 9.5, 25°C, wild-type enzyme hGDH1); Homo sapiens [Yoon 2004]
- 0.74 mM for L-glutamate; Bos taurus [Rife 1980]
- 0.75 mM for NAD+ (pH 9.5, 25°C, mutant enzyme hGDH2K130Y); Homo sapiens [Yoon 2004]
- 0.75 mM for NADPH (500 mM Tris-HCl, pH 8.2); Cereibacter sphaeroides [Engelhardt 1978]
- 0.76 mM for NAD+ (pH 9.5, 25°C, mutant enzyme hGDH1D172Y); Homo sapiens [Yoon 2004]
- 0.77 mM for L-glutamate (recombinant enzyme complex TtGDH-APRTh, with L-leucine and AMP, pH and temperature not specified in the publication); Thermus thermophilus [Tomita 2019]
- 0.78 mM for NADPH (isozyme 2, amination activity, cofactor NADPH); Chlamydomonas reinhardtii [Moyano 1992]
- 0.79 mM for NAD+ (pH 9.5, 25°C, mutant enzyme hGDH1K94Y); Homo sapiens [Yoon 2004]
- 0.82 mM for NAD+ (pH 9.5, 25°C, mutant enzyme hGDH2K118Y); Homo sapiens [Yoon 2004]
- 0.92 mM for NAD+ (pH 9.5, 25°C, mutant enzyme hGDH1K130Y); Homo sapiens [Yoon 2004]
- 0.924 mM for NAD+ (enzyme from rough ER); Rattus norvegicus [Lee 1999]
- 0.94 mM for NAD+ (pH 9.5, 25°C, mutant enzyme hGDH1K118Y); Homo sapiens [Yoon 2004]
- 0.98 mM for 2-oxoglutarate (hibernating animal, assay at 37°C); Urocitellus richardsonii [Thatcher 2001]
- 0.98 mM for NADH (substrate 2-oxoglutarate); Pyrococcus furiosus [Robb 1992]
- 1 mM for 2-oxoglutarate (liver enzyme); Xenopus laevis [Lee 1974]
- 1.01 mM for L-glutamate (at pH 7.4); Bos taurus [Forde 2005]
- 1.1 mM for 2-oxoglutarate (glutamate dehydrogenase 2, 80 mM NH4+); Glycine max [Mc Kenzie 1981a]
- 1.1 mM for L-glutamate (cosubstrate NADP+); Saccharolobus solfataricus [Schinkinger 1991]
- 1.16 mM for 2-oxoglutarate (mutant C274G, hGDH1); Homo sapiens [Choi 2005]
- 1.2 mM for 2-oxoglutarate (500 mM Tris-HCl, pH 7.2); Cereibacter sphaeroides [Engelhardt 1978]
- 1.2 mM for L-glutamate (recombinant enzyme complex TtGDH-APRTh, low Glu concentration, pH and temperature not specified in the publication); Thermus thermophilus [Tomita 2019]
- 1.23 mM for 2-oxoglutarate (isozyme 2, amination activity, cofactor NADH); Chlamydomonas reinhardtii [Moyano 1992]
- 1.25 mM for 2-oxoglutarate (25°C, wild-type enzyme); Homo sapiens [Lee 2003]
- 1.25 mM for 2-oxoglutarate (hGDH1, wild-type); Homo sapiens [Yang 2005]
- 1.25 mM for 2-oxoglutarate (isozyme GDH1, in the presence of 1 mM ADP, in 50 mM triethanolamine, pH 8.0, 100 mM ammonium acetate, 0.1 mM NADH, and 2 mM EDTA, pH 8.0, at 25°C); Homo sapiens [Choi 2007b]
- 1.25 mM for 2-oxoglutarate (pH 8.0, 25°C, wild-type enzyme); Homo sapiens [Yoon 2002a]
- 1.25 mM for 2-oxoglutarate (wild type isozyme GDH1, 50 mM triethanolamine pH 8.0, 100 mM ammonium acetate, 0.1 mM NADH, and 2 mM EDTA, pH 8.0 at 25°C); Homo sapiens [Choi 2008]
- 1.25 mM for 2-oxoglutarate (wild-type, hGDH1); Homo sapiens [Choi 2005]
- 1.25 mM for NH3 (reductive amination, high-activity form of the enzyme); Bacteroides fragilis [Saito 1988]
- 1.27 mM for 2-oxoglutarate (mutant enzyme L415M/S443R/A456G, 50 mM triethanolamine pH 8.0, 100 mM ammonium acetate, 0.1 mM NADH, and 2 mM EDTA, pH 8.0 at 25°C); Homo sapiens [Choi 2008]
- 1.29 mM for 2-oxoglutarate (25°C, mutant enzyme K333L); Homo sapiens [Lee 2003]
- 1.29 mM for 2-oxoglutarate (mutant enzyme M415L/R443S/G456A, 50 mM triethanolamine pH 8.0, 100 mM ammonium acetate, 0.1 mM NADH, and 2 mM EDTA, pH 8.0 at 25°C); Homo sapiens [Choi 2008]
- 1.29 mM for 2-oxoglutarate (pH 8.0, 25°C, mutant enzyme Y187E); Homo sapiens [Yoon 2002a]
- 1.3 mM for NH4+ (concentration range: 0.2-5 mM); Pyrococcus [Rahman 1998]
- 1.31 mM for 2-oxoglutarate (25°C, mutant enzyme K344L); Homo sapiens [Lee 2003]
- 1.31 mM for 2-oxoglutarate (25°C, mutant enzyme K346L); Homo sapiens [Lee 2003]
- 1.31 mM for 2-oxoglutarate (pH 8.0, 25°C, mutant enzyme Y187M); Homo sapiens [Yoon 2002a]
- 1.31 mM for NH3 (reductive amination, low-activity form of the enzyme); Bacteroides fragilis [Saito 1988]
- 1.34 mM for 2-oxoglutarate (hGDH1, mutant C323L); Homo sapiens [Yang 2005]
- 1.34 mM for 2-oxoglutarate (mutant C59G, hGDH1); Homo sapiens [Choi 2005]
- 1.36 mM for 2-oxoglutarate (hGDH1, mutant C323Y); Homo sapiens [Yang 2005]
- 1.36 mM for 2-oxoglutarate (mutant C59Y, hGDH1); Homo sapiens [Choi 2005]
- 1.37 mM for 2-oxoglutarate (mutant C274Y, hGDH1); Homo sapiens [Choi 2005]
- 1.38 mM for 2-oxoglutarate (hGDH1, mutant C323M); Homo sapiens [Yang 2005]
- 1.39 mM for 2-oxoglutarate (hGDH1, mutant C323R); Homo sapiens [Yang 2005]
- 1.39 mM for 2-oxoglutarate (hGDH2, wild-type); Homo sapiens [Yang 2005]
- 1.39 mM for 2-oxoglutarate (isozyme GDH1, in the presence of 1 mM ADP, in 50 mM triethanolamine, pH 8.0, 100 mM ammonium acetate, 0.1 mM NADH, and 2 mM EDTA, pH 8.0, at 25°C); Homo sapiens [Choi 2007b]
- 1.39 mM for 2-oxoglutarate (wild type isozyme GDH2, 50 mM triethanolamine pH 8.0, 100 mM ammonium acetate, 0.1 mM NADH, and 2 mM EDTA, pH 8.0 at 25°C); Homo sapiens [Choi 2008]
- 1.39 mM for 2-oxoglutarate (wild-type, hGDH2); Homo sapiens [Choi 2005]
- 1.4 mM for 2-oxoglutarate; Bos taurus [Thatcher 2001]
- 1.4 mM for 2-oxoglutarate (assay at 37°C); Urocitellus richardsonii [Thatcher 2001]
- 1.4 mM for 2-oxoglutarate (hGDH1, mutant C323G); Homo sapiens [Yang 2005]
- 1.4 mM for 2-oxoglutarate (mutant C274A, hGDH1); Homo sapiens [Choi 2005]
- 1.4 mM for 2-oxoglutarate (mutant C59A, hGDH1); Homo sapiens [Choi 2005]
- 1.4 mM for 2-oxoglutarate (pH 7.6, 60°C); Saccharolobus solfataricus [Consalvi 1991]
- 1.41 mM for 2-oxoglutarate (hGDH2, mutant C323Y); Homo sapiens [Yang 2005]
- 1.44 mM for 2-oxoglutarate (pH 8.0, 25°C, mutant enzyme Y187R); Homo sapiens [Yoon 2002a]
- 1.45 mM for 2-oxoglutarate (25°C, mutant enzyme K337L); Homo sapiens [Lee 2003]
- 1.45 mM for 2-oxoglutarate (hGDH2, mutant C323L); Homo sapiens [Yang 2005]
- 1.45 mM for 2-oxoglutarate (hGDH2, mutant C323M); Homo sapiens [Yang 2005]
- 1.45 mM for 2-oxoglutarate (pH 8.0, 25°C, mutant enzyme Y187G); Homo sapiens [Yoon 2002a]
- 1.46 mM for 2-oxoglutarate (pH 8.0, 25°C, mutant enzyme Y187S); Homo sapiens [Yoon 2002a]
- 1.47 mM for 2-oxoglutarate (25°C, mutant enzyme S445L); Homo sapiens [Lee 2003]
- 1.5 mM for 2-oxoglutarate (25°C, mutant enzyme G446D); Homo sapiens [Lee 2003]
- 1.5 mM for 2-oxoglutarate (hGDH2, mutant C323R); Homo sapiens [Yang 2005]
- 1.5 mM for 2-oxoglutarate (mutant enzyme R443S/G456A, in 50 mM triethanolamine buffer (pH 8.0), 2.6 mM EDTA, 1.4 mM NADP+, and 1 mM ADP); Homo sapiens [Kanavouras 2007]
- 1.5 mM for NH3 (NADPH-dependent amination); Phocaeicola vulgatus [Yamamoto 1987b]
- 1.5-2 mM for 2-oxoglutarate (hGDH2, mutant C323G); Homo sapiens [Yang 2005]
- 1.51 mM for 2-oxoglutarate (glutamate dehydrogenase 1, 0.1 mM NADH); Glycine max [Mc Kenzie 1981a]
- 1.51 mM for 2-oxoglutarate (glutamate dehydrogenase 1, 400 mM NH4+); Glycine max [Mc Kenzie 1981a]
- 1.54 mM for 2-oxoglutarate (isozyme 1, amination activity, cofactor NADPH); Chlamydomonas reinhardtii [Moyano 1992]
- 1.58 mM for 2-oxoglutarate (mutant C274G, hGDH2); Homo sapiens [Choi 2005]
- 1.58 mM for 2-oxoglutarate (mutant C59Y, hGDH2); Homo sapiens [Choi 2005]
- 1.59 mM for 2-oxoglutarate (mutant C274A, hGDH2); Homo sapiens [Choi 2005]
- 1.6 mM for L-glutamate (cofactor NADP+); Pyrococcus furiosus [Robb 1992]
- 1.61 mM for 2-oxoglutarate (mutant C59A, hGDH2); Homo sapiens [Choi 2005]
- 1.66 mM for 2-oxoglutarate (mutant C274Y, hGDH2); Homo sapiens [Choi 2005]
- 1.66 mM for L-glutamate (cofactor NAD+); Pyrococcus furiosus [Robb 1992]
- 1.67 mM for 2-oxoglutarate (mutant C59G, hGDH2); Homo sapiens [Choi 2005]
- 1.7 mM for L-glutamate (50 mM Tris-HCl, pH 7.2); Cereibacter sphaeroides [Engelhardt 1978]
- 1.7 mM for NH3 (NADP-linked reductive amination); Bacteroides fragilis [Yamamoto 1987a]
- 1.73 mM for 2-oxoglutarate (isozyme 3, amination activity, cofactor NADH); Chlamydomonas reinhardtii [Moyano 1992]
- 1.77 mM for L-glutamate (pH 9.5, 25°C, mutant enzyme hGDH2D172Y); Homo sapiens [Yoon 2004]
- 1.81 mM for L-glutamate (pH 9.5, 25°C, wild-type enzyme hGDH2); Homo sapiens [Yoon 2004]
- 1.85 mM for 2-oxoglutarate (isozyme 2, amination activity, cofactor NADPH); Chlamydomonas reinhardtii [Moyano 1992]
- 1.86 mM for 2-oxoglutarate (mutant C119Y, hGDH1); Homo sapiens [Choi 2005]
- 1.9 mM for 2-oxoglutarate (mutant C119A, hGDH1); Homo sapiens [Choi 2005]
- 1.94 mM for 2-oxoglutarate (mutant C119G, hGDH1); Homo sapiens [Choi 2005]
- 10 mM for L-glutamate (NADP+-dependent activity); Azospirillum brasilense [Maulik 1986]
- 10 mM for NH3 (in situ activity in 50 mM Tris-HCl buffer and 2 mM EDTA, pH 8, at 37°C); Thermus thermophilus [Bolivar 2008]
- 10.01 mM for NAD+ (pH 9.5, 25°C, mutant enzyme E279L); Homo sapiens [Yoon 2002b]
- 10.4 mM for NH4+ (glutamate dehydrogenase 1, 10 mM 2-oxoglutarate); Glycine max [Mc Kenzie 1981a]
- 10.41 mM for L-glutamate (pH 9.5, 25°C, mutant enzyme hGDH2K118Y); Homo sapiens [Yoon 2004]
- 10.5 mM for 2-oxoglutarate; Bos taurus [Thatcher 2001]
- 10.5 mM for 2-oxoglutarate (assay at 5°C); Urocitellus richardsonii [Thatcher 2001]
- 10.7 mM for L-glutamate (wild type isozyme GDH2, in 50 mM triethanolamine buffer (pH 8.0), 2.6 mM EDTA, 1.4 mM NADP+, and 1 mM ADP); Homo sapiens [Kanavouras 2007]
- 10.8 mM for L-glutamate (mutant enzyme R443S/G456A, in 50 mM triethanolamine buffer (pH 8.0), 2.6 mM EDTA, 1.4 mM NADP+, and 1 mM ADP); Homo sapiens [Kanavouras 2007]
- 100 mM for NH3 (biphasic Lineweaver-Burk plot suggests 2 Km values); Azospirillum brasilense [Maulik 1986]
- 106 mM for NH4+ (glutamate dehydrogenase 1, 12.5 mM 2-oxoglutarate); Glycine max [Mc Kenzie 1981a]
- 11.4 mM for NH3 (pH 7.6, 70°C, recombinent enzyme (heated)); Thermococcus kodakarensis [Abd Rahman 1997]
- 115.1 mM for NH4+ (glutamate dehydrogenase 1, 0.2 mM NADH); Glycine max [Mc Kenzie 1981a]
- 12 mM for glutamate (cosubstrate NAD+); Lemna minor [Ehmke 1976]
- 12.1 mM for NH4+ (hibernating animal, assay at 5°C); Urocitellus richardsonii [Thatcher 2001]
- 12.4 mM for L-glutamate (wild type isozyme GDH1, in 50 mM triethanolamine buffer (pH 8.0), 2.6 mM EDTA, 1.4 mM NADP+, and 1 mM ADP); Homo sapiens [Kanavouras 2007]

References:
[Tsenova 1972] Tsenova, E.N. Isolation and properties of glutamate dehydrogenase from pea chloroplasts (1972), Enzymologia, 43, 397-408.
[Ehmke 1976] Ehmke, A.; Hartmann, T. Properties of glutamate dehydrogenase from Lemna minor (1976), Phytochemistry, 15, 1611-1617.
[Mc Kenzie 1981a] Mc Kenzie, E.A.; Copeland, L.; Lees, E.M. Glutamate dehydrogenase activity in developing soybean seed: kinetic properties of three forms of the enzyme (1981), Arch. Biochem. Biophys., 212, 298-305.
[Engelhardt 1978] Engelhardt, H.; Klemme, J.H. Characterization of an allosteric, nucleotide-unspecific glutamate dehydrogenase from Rhodopseudomonas sphaeroides (1978), FEMS Microbiol. Lett., 3, 287-290.
[Rife 1980] Rife, J.E.; Cleland, W.W. Kinetic mechanism of glutamate dehydrogenase (1980), Biochemistry, 19, 2321-2328.
[Maulik 1986] Maulik, P.; Ghosh, S. NADPH/NADH-dependent cold-labile glutamate dehydrogenase in Azospirillum brasilense. Purification and properties (1986), Eur. J. Biochem., 155, 595-602.
[Ottolina 1990] Ottolina, G.; Carrea, G.; Riva, S. Coenzymatic properties of low molecular-weight and macromolecular N6-derivatives of NAD+ and NADP+ with dehydrogenases of interest for organic synthesis (1990), Enzyme Microb. Technol., 12, 596-602.
[Yamamoto 1987a] Yamamoto, I.; Abe, A.; Ishimoto, M. Properties of glutamate dehydrogenase purified from Bacteroides fragilis (1987), J. Biochem., 101, 1391-1397.
[Yamamoto 1987b] Yamamoto, I.; Saito, H.; Ishimoto, M. Comparison of properties of glutamate dehydrogenases in members of the Bacteroides fragilis group (1987), J. Gen. Appl. Microbiol., 33, 429-436.
[Saito 1988] Saito, H.; Yamamoto, I.; Ishimoto, M. Reversible inactivation of glutamate dehydrogenase in Bacteroides fragilis: purification and characterization of high activity- and low activity-enzymes (1988), J. Gen. Appl. Microbiol., 34, 377-385.
[Schinkinger 1991] Schinkinger, M.F.; Redl, B.; Stöffler, G. Purification and properties of an extreme thermostable glutamate dehydrogenase from the archaebacterium Sulfolobus solfataricus (1991), Biochim. Biophys. Acta, 1073, 142-148.
[Moyano 1992] Moyano, E.; Cardenas, J.; Munoz-Blanco, J. Purification and properties of three NAD(P)+ isozymes of L-glutamate dehydrogenase of Chlamydomonas reinhardtii (1992), Biochim. Biophys. Acta, 1119, 63-68.
[Robb 1992] Robb, F.T.; Park, J.B.; Adams, M.W.W. Characterization of an extremely thermostable glutamate dehydrogenase: a key enzyme in the primary metabolism of the hyperthermophilic archaebacterium, Pyrococcus furiosus (1992), Biochim. Biophys. Acta, 1120, 267-272.
[Lee 1974] Lee, A.R.; Balinsky, J.B. A kinetic study of glutamate dehydrogenase from xenopus laevis (1974), Int. J. Biochem., 5, 795-805.
[Heeschen 1997] Heeschen, V.; Gerendas, J.; Richter, C.P.; Rudolph, H. Glutamate dehydrogenase of Sphagnum (1997), Phytochemistry, 45, 881-887.
[Rahman 1998] Rahman, R.N.Z.A.; Fujiwara, S.; Takagi, M.; Imanaka, T. Sequence analysis of glutamate dehydrogenase (GDH) from the hyperthermophilic archaeon Pyrococcus sp. KOD1 and comparison of the enzymic characteristics of native and recombinant GDHs (1998), Mol. Gen. Genet., 257, 338-347.
[Lee 1999] Lee, W.K.; Shin, S.; Cho, S.S.; Park, J.S. Purification and characterization of glutamate dehydrogenase as another isoprotein binding to the membrane of rough endoplasmic reticulum (1999), J. Cell. Biochem., 76, 244-253.
[Thatcher 2001] Thatcher, B.J.; Storey, K.B. Glutamate dehydrogenase from liver of euthermic and hibernating Richardson's ground squirrels: Evidence for two distinct enzyme forms (2001), Biochem. Cell Biol., 79, 11-19.
[Wang 2003] Wang, S.; Feng, Y.; Zhang, Z.; Zheng, B.; Li, N.; Cao, S.; Matsui, I.; Kosugi, Y. Heat effect on the structure and activity of the recombinant glutamate dehydrogenase from a hyperthermophilic archaeon (2003), Arch. Biochem. Biophys., 411, 56-62.
[Yoon 2002a] Yoon, H.Y.; Lee, E.Y.; Cho, S.W. Cassette mutagenesis and photoaffinity labeling of adenine binding domain of ADP regulatory site within human glutamate dehydrogenase (2002), Biochemistry, 41, 6817-6823.
[Yoon 2004] Yoon, H.Y.; Cho, E.H.; Yang, S.J.; Lee, H.J.; Huh, J.W.; Choi, M.M.; Cho, S.W. Reactive amino acid residues involved in glutamate-binding of human glutamate dehydrogenase isozymes (2004), Biochimie, 86, 261-267.
[Lee 2003] Lee, E.Y.; Huh, J.W.; Yang, S.J.; Choi, S.Y.; Cho, S.W.; Choi, H.J. Histidine 454 plays an important role in polymerization of human glutamate dehydrogenase (2003), FEBS Lett., 540, 163-166.
[Bonete 2003] Bonete, M.J.; Perez-Pomares, F.; Diaz, S.; Ferrer, J.; Oren, A. Occurrence of two different glutamate dehydrogenase activities in the halophilic bacterium Salinibacter ruber (2003), FEMS Microbiol. Lett., 226, 181-186.
[Kim 2003] Kim, D.W.; Eum, W.S.; Jang, S.H.; Yoon, C.S.; Kim, Y.H.; Choi, S.H.; Choi, H.S.; Kim, S.Y.; Kwon, H.Y.; Kang, J.H.; Kwon, O.s.; Cho, S.w.; Park, J.; Choi, S.Y. Molecular gene cloning, expression, and characterization of bovine brain glutamate dehydrogenase (2003), J. Biochem. Mol. Biol., 36, 545-551.
[Yoon 2002b] Yoon, H.Y.; Cho, E.H.; Kwon, H.Y.; Choi, S.Y.; Cho, S.W. Importance of glutamate 279 for the coenzyme binding of human glutamate dehydrogenase (2002), J. Biol. Chem., 277, 41448-41454.
[Zaganas 2002b] Zaganas, I.; Spanaki, C.; Karpusas, M.; Plaitakis, A. Substitution of Ser for Arg-443 in the regulatory domain of human housekeeping (GLUD1) glutamate dehydrogenase virtually abolishes basal activity and markedly alters the activation of the enzyme by ADP and L-leucine (2002), J. Biol. Chem., 277, 46552-46558.
[Forde 2005] Forde, J.; Oakey, L.; Jennings, L.; Mulcahy, P. Fundamental differences in bioaffinity of amino acid dehydrogenases for N6- and S6-linked immobilized cofactors using kinetic-based enzyme-capture strategies (2005), Anal. Biochem., 338, 102-112.
[Choi 2005] Choi, M.M.; Huh, J.W.; Yang, S.J.; Cho, E.H.; Choi, S.Y.; Cho, S.W. Identification of ADP-ribosylation site in human glutamate dehydrogenase isozymes (2005), FEBS Lett., 579, 4125-4130.
[Yang 2005] Yang, S.J.; Cho, E.H.; Choi, M.M.; Lee, H.J.; Huh, J.W.; Choi, S.Y.; Cho, S.W. Critical role of the cysteine 323 residue in the catalytic activity of human glutamate dehydrogenase isozymes (2005), Mol. Cell, 19, 97-103.
[Consalvi 1991] Consalvi, V.; Chiaraluce, R.; Politi, L.; Gambacorta, A.; De Rosa, M.; Scandurra, R. Glutamate dehydrogenase from the thermoacidophilic archaebacterium Sulfolobus solfataricus. (1991), Eur. J. Biochem., 196, 459-467.
[Bolivar 2008] Bolivar, J.M.; Cava, F.; Mateo, C.; Rocha-Martin, J.; Guisan, J.M.; Berenguer, J.; Fernandez-Lafuente, R. Immobilization-stabilization of a new recombinant glutamate dehydrogenase from Thermus thermophilus (2008), Appl. Microbiol. Biotechnol., 80, 49-58.
[Choi 2008] Choi, M.M.; Hwang, E.Y.; Kim, E.A.; Huh, J.W.; Cho, S.W. Identification of amino acid residues responsible for different GTP preferences of human glutamate dehydrogenase isozymes (2008), Biochem. Biophys. Res. Commun., 368, 742-747.
[Choi 2007b] Choi, M.M.; Kim, E.A.; Yang, S.J.; Choi, S.Y.; Cho, S.W.; Huh, J.W. Amino acid changes within antenna helix are responsible for different regulatory preferences of human glutamate dehydrogenase isozymes (2007), J. Biol. Chem., 282, 19510-19517.
[Kanavouras 2007] Kanavouras, K.; Mastorodemos, V.; Borompokas, N.; Spanaki, C.; Plaitakis, A. Properties and molecular evolution of human GLUD2 (neural and testicular tissue-specific) glutamate dehydrogenase (2007), J. Neurosci. Res., 85, 1101-1109.
[Bao 2009] Bao, X.; Pal, R.; Hascup, K.N.; Wang, Y.; Wang, W.T.; Xu, W.; Hui, D.; Agbas, A.; Wang, X.; Michaelis, M.L.; Choi, I.Y.; Belousov, A.B.; Gerhardt, G.A.; Michaelis, E.K. Transgenic expression of Glud1 (glutamate dehydrogenase 1) in neurons: in vivo model of enhanced glutamate release, altered synaptic plasticity, and selective neuronal vulnerability (2009), J. Neurosci., 29, 13929-13944.
[Abd Rahman 1997] Abd Rahman, R.N.; Fujiwara, S.; Takagi, M.; Kanaya, S.; Imanaka, T. Effect of heat treatment on proper oligomeric structure formation of thermostable glutamate dehydrogenase from a hyperthermophilic archaeon (1997), Biochem. Biophys. Res. Commun., 241, 646-652.
[Amenabar 2012] Amenabar, M.J.; Blamey, J.M. Purification and characterization of a thermostable glutamate dehydrogenase from a thermophilic bacterium isolated from a sterilization drying oven (2012), BMB Rep., 45, 91-95.
[BRENDA reference 725866] BRENDA reference 725866 
[Tomita 2019] Tomita, T.; Matsushita, H.; Yoshida, A.; Kosono, S.; Yoshida, M.; Kuzuyama, T.; Nishiyama, M. Glutamate dehydrogenase from Thermus thermophilus is activated by AMP and leucine as a complex with catalytically inactive adenine phosphoribosyltransferase homolog (2019), J. Bacteriol., 201, e00710-18 .
[Plaitakis 2017] Plaitakis, A.; Kalef-Ezra, E.; Kotzamani, D.; Zaganas, I.; Spanaki, C. The glutamate dehydrogenase pathway and its roles in cell and tissue biology in health and disease (2017), Biology, 6, 11 .